Text mining of the figure suggests these Homo sapiens genes: G6PD, TRAF2, TRADD, MT-CO2

Caption: Physiologically, stimulus by a low dosage of TNF-α causes cellular ROS production through the activation of NOX and downstream signaling (MAPK/NF-κB). The activated NOX/MAPK/c-JUN/NF-κB signaling is concomitant with the increased expression of COX-2 and production of PGE2. G6PD knockdown results in the reduced generation of cellular NADPH and an impairment of TNF-α-induced NOX activation. Consequently, COX-2 expression and PGE2 production are also less in G6PD-knockdown cells, suggesting the participation of G6PD in the TNF-α-induced inflammatory response against viral infection.
Paper: Diminished COX-2/PGE2-Mediated Antiviral Response Due to Impaired NOX/MAPK Signaling in G6PD-Knockdown Lung Epithelial Cells. Hsin-Ru Lin, et al. PLoS One. 2016;11(4):e0153462. PMC4838297, Fig 6
Pathway figure: Diminished COX-2/PGE2-Mediated Antiviral Response Due to Impaired NOX/MAPK Signaling in G6PD-Knockdown Lung Epithelial Cells
